Curated model of A. baumannii ATCC 19606 (BioModels MODEL2406250005): Reactions with no subsystem (part 1 of 9)
Organism: Acinetobacter baumannii ATCC 19606 = CIP 70.34 = JCM 6841
1203 reactions and 804 genes.

- H+ + 4-Carboxymuconolactone => CO2 + 3-oxoadipate-enol-lactone in the cytosol_0. 4-Carboxymuconolactone carboxy-lyase (EC 4.1.1.44), encoded by HMPREF0010_00445 or HMPREF0010_02346 or HMPREF0010_01046.
- Muconolactone <=> 3-oxoadipate-enol-lactone in the cytosol_0. 2-Oxo-2,5-dihydrofuran-5-acetate delta3-delat2-isomerase (EC 5.3.3.4), encoded by HMPREF0010_00485.
- H2O + 3-oxoadipate-enol-lactone => H+ + 3-Oxoadipate in the cytosol_0. 4-Carboxymethylbut-3-en-4-olide enol-lactonohydrolase (EC 3.1.1.24), encoded by HMPREF0010_00480 or HMPREF0010_00443.
- Succinyl-CoA + 3-Oxoadipate <=> Succinate + 3-Oxoadipyl-CoA in the cytosol_0. 3-oxoadipate CoA-transferase (EC 2.8.3.6), encoded by HMPREF0010_01020 and (HMPREF0010_00482 or HMPREF0010_00440).
- Succinyl-CoA + Naphthyl-2-methyl-succinic acid <=> Succinate + Naphthyl-2-methyl-succinyl-CoA in the cytosol_0. rxn04713 (EC 2.8.3.-), encoded by HMPREF0010_01019 and Unknown1.
- Fumarate + Menaquinol 8 <=> Succinate + Menaquinone 8 in the cytosol_0. fumarate reductase (EC 1.3.99.1), encoded by (HMPREF0010_02910 and HMPREF0010_02909) or (Unknown2 and HMPREF0010_02908 and Unknown3 and HMPREF0010_02907 and Unknown4 and Unknown5) or HMPREF0010_02909.
- Succinyl-CoA + Acetoacetate <=> Succinate + Acetoacetyl-CoA in the cytosol_0. Succinyl-CoA:3-oxo-acid CoA-transferase (EC 2.8.3.5), encoded by HMPREF0010_00644.
- H2O + N-Succinyl-L-2,6-diaminopimelate <=> Succinate + LL-2,6-Diaminopimelate in the cytosol_0. N-Succinyl-LL-2,6-diaminoheptanedioate amidohydrolase (EC 3.5.1.18), encoded by HMPREF0010_02814.
- H2O + N-Succinyl-L-glutamate <=> L-Glutamate + Succinate in the cytosol_0. N-succinyl-L-glutamate amidohydrolase (EC 3.5.1.96), encoded by HMPREF0010_02578.
- 2 H2O + NAD + 1-Pyrroline-5-carboxylate <=> NADH + L-Glutamate + H+ in the cytosol_0. L-1-Pyrroline-5-carboxylate:NAD+ oxidoreductase (EC 1.5.1.12), encoded by HMPREF0010_00831.
- 2-Oxoglutarate + N2-Succinyl-L-ornithine <=> L-Glutamate + N-Succinyl-L-glutamate 5-semialdehyde in the cytosol_0. N2-succinyl-L-ornithine:2-oxoglutarate 5-aminotransferase (EC 2.6.1.13, 2.6.1.81), encoded by HMPREF0010_02574.
- ATP + NH3 + L-Glutamate => ADP + Phosphate + L-Glutamine + H+ in the cytosol_0. L-Glutamate:ammonia ligase (ADP-forming) (EC 6.3.1.2), encoded by HMPREF0010_02330.
- L-Glutamine + D-fructose-6-phosphate <=> L-Glutamate + D-Glucosamine phosphate in the cytosol_0. L-Glutamine:D-fructose-6-phosphate aminotransferase (hexose (EC 2.6.1.16), encoded by HMPREF0010_03439.
- L-Glutamate <=> D-Glutamate in the cytosol_0. L-Glutamate racemase (EC 5.1.1.3), encoded by HMPREF0010_0275979 or HMPREF0010_03438.
- ATP + D-Glutamate + UDP-N-acetylmuramoyl-L-alanine => ADP + Phosphate + H+ + UDP-N-acetylmuramoyl-L-alanyl-D-glutamate in the cytosol_0. UDP-N-acetylmuramoyl-L-alanine:D-glutamate ligase(ADP-forming) (EC 6.3.2.9), encoded by HMPREF0010_01982.
- ATP + meso-2,6-Diaminopimelate + UDP-N-acetylmuramoyl-L-alanyl-D-glutamate => ADP + Phosphate + H+ + UDP-N-acetylmuramoyl-L-alanyl-D-gamma-glutamyl-meso-2-6-diaminopimelate in the cytosol_0. UDP-N-acetylmuramoyl-L-alanyl-D-glutamate:meso-2,6- (EC 6.3.2.13), encoded by HMPREF0010_02508.
- ATP + Ala-Ala + UDP-N-acetylmuramoyl-L-alanyl-D-gamma-glutamyl-meso-2-6-diaminopimelate => ADP + Phosphate + H+ + UDP-N-acetylmuramoyl-L-alanyl-D-glutamyl-6-carboxy-L-lysyl-D-alanyl- D-alanine in the cytosol_0. UDP-N-acetylmuramoyl-L-alanyl-D-glutamyl-meso-2,6-diaminopimeloyl-D-alanyl-D-alanine synthetase (EC 6.3.2.10, 6.3.2.15), encoded by HMPREF0010_02509.
- Undecaprenylphosphate + UDP-N-acetylmuramoyl-L-alanyl-D-glutamyl-6-carboxy-L-lysyl-D-alanyl- D-alanine <=> UMP + Undecaprenyl-diphospho-N-acetylmuramoyl-L-alanyl-D-glutamyl-meso-2-6-diaminopimeloyl-D-alanyl-D-alanine in the cytosol_0. UDPMurAc(oyl-L-Ala-D-gamma-Glu-L-Lys-D-Ala-D-Ala):undecaprenyl- (EC 2.7.8.13), encoded by HMPREF0010_02510.
- H2O + UMP => Phosphate + H+ + Uridine in the cytosol_0. Uridine 5'-monophosphate phosphohydrolase (EC 3.1.3.5), encoded by HMPREF0010_00617 or HMPREF0010_02271 or HMPREF0010_01157.
- Undecaprenylphosphate + UDPMurAc(oyl-L-Ala-D-gamma-Glu-L-Lys-D-Ala-D-Ala) <=> UMP + MurAc(oyl-L-Ala-D-gamma-Glu-L-Lys-D-Ala-D-Ala)-diphospho- undecaprenol in the cytosol_0. UDPMurAc(oyl-L-Ala-D-gamma-Glu-L-Lys-D-Ala-D-Ala):undecaprenyl- (EC 2.7.8.13), encoded by HMPREF0010_02510.
- ATP + UMP <=> ADP + UDP in the cytosol_0. UMP kinase (EC 2.7.4.14, 2.7.4.22, 2.7.4.4), encoded by HMPREF0010_00347.
- UDP-N-acetylglucosamine + MurAc(oyl-L-Ala-D-gamma-Glu-L-Lys-D-Ala-D-Ala)-diphospho- undecaprenol <=> UDP + Undecaprenyl-diphospho-N-acetylmuramoyl-(N-acetylglucosamine)-L-alanyl-gamma-D-glutamyl-L-lysyl-D-alanyl-D-alanine in the cytosol_0. UDP-N-acetylglucosamine-N-acetylmuramyl-(pentapeptide)pyrophosphoryl-undecaprenol N-acetylglucosamine transferase (EC 2.4.1.227), encoded by HMPREF0010_03496.
- ATP + NH3 + Undecaprenyl-diphospho-N-acetylmuramoyl-(N-acetylglucosamine)-L-alanyl-gamma-D-glutamyl-L-lysyl-D-alanyl-D-alanine => ADP + Phosphate + H+ + Undecaprenyl-diphospho-N-acetylmuramoyl-(N-acetylglucosamine)-L-alanyl-D-isoglutaminyl-L-lysyl-D-alanyl-D-alanine in the cytosol_0. Undecaprenyl-diphospho-N-acetylmuramoyl-(N-acetylglucosamine)- (EC 6.3.5.-), encoded by HMPREF0010_02330.
- UDP-N-acetylglucosamine + Undecaprenyl-diphospho-N-acetylmuramoyl-L-alanyl-D-glutamyl-meso-2-6-diaminopimeloyl-D-alanyl-D-alanine <=> UDP + Undecaprenyl-diphospho-N-acetylmuramoyl--N-acetylglucosamine-L-ala-D-glu-meso-2-6-diaminopimeloyl-D-ala-D-ala in the cytosol_0. UDP-N-acetylglucosamine-N-acetylmuramyl-(pentapeptide)pyrophosphoryl-undecaprenol N-acetylglucosamine transferase (EC 2.4.1.227), encoded by HMPREF0010_03496.
- Undecaprenyl-diphospho-N-acetylmuramoyl--N-acetylglucosamine-L-ala-D-glu-meso-2-6-diaminopimeloyl-D-ala-D-ala + Peptidoglycan polymer (n-1 subunits) <=> Bactoprenyl diphosphate + Peptidoglycan polymer (n subunits) in the cytosol_0. Peptidoglycan subunit synthesis, encoded by HMPREF0010_02513 or HMPREF0010_00047.
- H2O + Bactoprenyl diphosphate => Phosphate + H+ + Undecaprenylphosphate in the cytosol_0. undecaprenyl-diphosphatase (EC 3.6.1.27), encoded by HMPREF0010_03670 or HMPREF0010_02852.
- ATP + NH3 + Undecaprenyl-diphospho-N-acetylmuramoyl--N-acetylglucosamine-L-ala-D-glu-meso-2-6-diaminopimeloyl-D-ala-D-ala => ADP + Phosphate + H+ + Undecaprenyl-diphospho-N-acetylmuramoyl-(N-acetylglucosamine)-L-alanyl-D-glutaminyl-meso-2,6-diaminopimeloyl-D-alanyl-D-alanine in the cytosol_0. Undecaprenyl-diphospho-N-acetylmuramoyl-(N-acetylglucosamine)- (EC 6.3.1.2), encoded by HMPREF0010_02330 or HMPREF0010_02329.
- 5 Glycine + Undecaprenyl-diphospho-N-acetylmuramoyl-(N-acetylglucosamine)-L-alanyl-D-glutaminyl-meso-2,6-diaminopimeloyl-D-alanyl-D-alanine => 5 H2O + Undecaprenyl-diphospho-N-acetylmuramoyl-(N-acetylglucosamine)-L- alanyl-D-glutaminyl-meso-2,6-diaminopimeloyl-(glycyl)5-D-alanyl-D- alanine in the cytosol_0. alanyl-D-alanine N6-alanyltransferase (EC 2.3.2.10), no gene assigned.
- Undecaprenyl-diphospho-N-acetylmuramoyl-(N-acetylglucosamine)-L- alanyl-D-glutaminyl-meso-2,6-diaminopimeloyl-(glycyl)5-D-alanyl-D- alanine => Bactoprenyl diphosphate + Crosslinked peptideglycan in the cytosol_0. R620, no gene assigned.
- D-Alanine + Crosslinked peptideglycan => 0.9208 PEPTIDO in the cytosol_0. Peptidoglican biosynthesis (EC 2.6.1.21), no gene assigned.
- 0.038 EXOPOLYS + 0.02 Lipid + 0.027 PEPTIDO + 0.04 PHOSPHOLIPID + 0.6 Protein + 0.03 CAV + 46 ATP + 0.03 DNA + 0.19 RNA + 0.005 LPS => 46 ADP + 46 Phosphate + Biomass in the cytosol_0. Biomass, no gene assigned.
- 2-Oxoglutarate + L-Leucine <=> L-Glutamate + 4MOP in the cytosol_0. L-Leucine:2-oxoglutarate aminotransferase (EC 2.6.1.42, 2.6.1.6, 2.6.1.67), encoded by HMPREF0010_02717.
- 2-Oxoglutarate + N-Acetylornithine <=> L-Glutamate + 2-Acetamido-5-oxopentanoate in the cytosol_0. N2-Acetyl-L-ornithine:2-oxoglutarate aminotransferase (EC 2.6.1.11), encoded by HMPREF0010_00392.
- ATP + L-Glutamate + Tetrahydrofolate => ADP + Phosphate + H+ + THF-L-glutamate in the cytosol_0. Tetrahydrofolate:L-glutamate gamma-ligase (ADP-forming) (EC 6.3.2.17), encoded by HMPREF0010_02756 and HMPREF0010_02756.
- H2O + ala-L-glu-L <=> L-Glutamate + L-Alanine in the cytosol_0. aminopeptidase, encoded by HMPREF0010_00057 or HMPREF0010_02326 or HMPREF0010_00248 or HMPREF0010_02353 or HMPREF0010_00388 or HMPREF0010_01998.
- 2-Oxoglutarate + L-Aspartate <=> L-Glutamate + Oxaloacetate in the cytosol_0. L-Aspartate:2-oxoglutarate aminotransferase (EC 2.6.1.1), encoded by HMPREF0010_00911 or HMPREF0010_02195 or HMPREF0010_03398 or HMPREF0010_00961 or HMPREF0010_02010.
- 2-Oxoglutarate + L-Tyrosine <=> L-Glutamate + p-hydroxyphenylpyruvate in the cytosol_0. L-Tyrosine:2-oxoglutarate aminotransferase (EC 2.6.1.1, 2.6.1.5, 2.6.1.57), encoded by HMPREF0010_03266 or (HMPREF0010_01191 and Unknown27).
- 2 L-Glutamate + 2 Oxidizedferredoxin <=> 2-Oxoglutarate + L-Glutamine + 2 H+ + 2 Reducedferredoxin in the cytosol_0. L-Glutamate:ferredoxin oxidoreductase (transaminating) (EC 1.4.7.1), encoded by HMPREF0010_00302.
- NADH + NH3 + 2-Oxoglutarate + H+ => H2O + NAD + L-Glutamate in the cytosol_0. GLUTAMATE-DEHYDROGENASE-RXN, encoded by HMPREF0010_02574.
- 2-Oxoglutarate + L-histidinol-phosphate <=> L-Glutamate + imidazole acetol-phosphate in the cytosol_0. 5-Amino-2-oxopentanoate:2-oxoglutarate aminotransferase (EC 2.6.1.9), encoded by HMPREF0010_01191 and Unknown34.
- NADP + 2 L-Glutamate <=> NADPH + 2-Oxoglutarate + L-Glutamine + H+ in the cytosol_0. L-Glutamate:NADP+ oxidoreductase (transaminating) (EC 1.4.1.13), encoded by HMPREF0010_02523 and HMPREF0010_02522.
- O2 + 2-Oxoglutarate + Taurine => CO2 + Succinate + Sulfite + Aminoacetaldehyde in the cytosol_0. Taurine, 2-oxoglutarate:O2 oxidoreductase (sulfite-forming) (EC 1.14.11.17), encoded by HMPREF0010_00932.
- ATP + CoA + Succinate <=> ADP + Phosphate + Succinyl-CoA in the cytosol_0. Succinate:CoA ligase (ADP-forming) (EC 6.2.1.5), encoded by HMPREF0010_02915 and HMPREF0010_02916.
- L-Arginine + Succinyl-CoA => CoA + H+ + N2-Succinyl-L-arginine in the cytosol_0. succinyl-CoA:L-arginine N2-succinyltransferase (EC 2.3.1.109), encoded by HMPREF0010_03025.
- 2 H2O + 2 H+ + N2-Succinyl-L-arginine => CO2 + 2 NH3 + N2-Succinyl-L-ornithine in the cytosol_0. N2-succinyl-L-arginine iminohydrolase (decarboxylating) (EC 2.6.1.69, 3.5.3.23), encoded by HMPREF0010_02577.
- Succinyl-CoA + Dihydrolipoamide <=> CoA + S-Succinyldihydrolipoamide in the cytosol_0. succinyl-CoA:enzyme N6-(dihydrolipoyl)lysine S-succinyltransferase (EC 2.3.1.61), encoded by HMPREF0010_02913.
- Lipoamide + 3-Carboxy-1-hydroxypropyl-ThPP <=> TPP + S-Succinyldihydrolipoamide in the cytosol_0. 3-Carboxy-1-hydroxypropyl-ThPP:lipoamde (EC 1.2.4.2), encoded by HMPREF0010_02912.
- TPP + Acetaldehyde <=> 2-Hydroxyethyl-ThPP in the cytosol_0. rxn00544 (EC 4.1.1.1), encoded by HMPREF0010_02254.
- 2-Oxobutyrate + 2-Hydroxyethyl-ThPP <=> TPP + 2-Aceto-2-hydroxybutanoate in the cytosol_0. (S)-2-Aceto-2-hydroxybutanoate pyruvate-lyase (carboxylating) (EC 2.2.1.6), encoded by HMPREF0010_01707 and HMPREF0010_01706.
- 2-Oxoglutarate + TPP + H+ => CO2 + 3-Carboxy-1-hydroxypropyl-ThPP in the cytosol_0. 2-Oxoglutarate:Thiamin diphosphate 2-oxidoreductase(decarboxylating (EC 1.2.4.2), encoded by HMPREF0010_02912.
- Pyruvate + TPP + H+ => CO2 + 2-Hydroxyethyl-ThPP in the cytosol_0. pyruvate:thiamin diphosphate acetaldehydetransferase (EC 1.2.4.1, 2.2.1.6, 4.1.1.1), encoded by (HMPREF0010_01707 and HMPREF0010_01706) or HMPREF0010_03505 or HMPREF0010_02254.
- Lipoamide + 2-Hydroxyethyl-ThPP <=> TPP + S-Acetyldihydrolipoamide in the cytosol_0. 2-(alpha-Hydroxyethyl)thiamine diphosphate:lipoamide (EC 1.2.4.1), encoded by HMPREF0010_03505.
- TPP + ALCTT <=> Pyruvate + 2-Hydroxyethyl-ThPP in the cytosol_0. 2-Acetolactate pyruvate-lyase (carboxylating) (EC 2.2.1.6), encoded by HMPREF0010_01707 and HMPREF0010_01706.
- Pyruvate + H+ + Glyceraldehyde3-phosphate => CO2 + 1-deoxy-D-xylulose5-phosphate in the cytosol_0. 1-Deoxy-D-xylulose-5-phosphate pyruvate-lyase (carboxylating) (EC 2.2.1.7), encoded by HMPREF0010_02600.
- ATP + L-Tyrosine + L-Cysteine + 1-deoxy-D-xylulose5-phosphate => H2O + CO2 + PPi + AMP + L-Alanine + 4-Methyl-5--2-phosphoethyl-thiazole + 4-Hydroxy-benzylalcohol in the cytosol_0. thiazole phosphate synthesis, encoded by Unknown17 and HMPREF0010_00062 and HMPREF0010_00972 and Unknown18 and Unknown19 and HMPREF0010_00063.
- H2O + H+ + met-L-ala-L <=> L-Alanine + L-Methionine in the cytosol_0. aminopeptidase, encoded by HMPREF0010_02353 or HMPREF0010_00388 or HMPREF0010_01998 or HMPREF0010_00057 or HMPREF0010_02326 or HMPREF0010_00248.
- H2O + ala-L-Thr-L <=> L-Alanine + L-Threonine in the cytosol_0. aminopeptidase, encoded by HMPREF0010_00057 or HMPREF0010_02326 or HMPREF0010_00248 or HMPREF0010_02353 or HMPREF0010_00388 or HMPREF0010_01998.
- L-Alanine + 3-Oxopropanoate <=> Pyruvate + beta-Alanine in the cytosol_0. L-Alanine:3-oxopropanoate aminotransferase (EC 2.6.1.18), encoded by HMPREF0010_00090.
- H2O + FAD + D-Alanine <=> NH3 + Pyruvate + FADH2 in the cytosol_0. D-Amino acid dehydrogenase (EC 1.4.99.1), encoded by HMPREF0010_033417 or HMPREF0010_00338.
- NAD + L-Lactate <=> NADH + Pyruvate + H+ in the cytosol_0. (S)-Lactate:NAD+ oxidoreductase (EC 1.1.1.27), encoded by HMPREF0010_03268.
- 2 Cytochrome c3+ + D-Lactate <=> Pyruvate + 2 H+ + 2 Cytochrome c2+ in the cytosol_0. Lactate ferricytochrome c 2 oxidoreductase (EC 1.1.2.4), encoded by HMPREF0010_03267.
- 2-Keto-3-deoxy-6-phosphogluconate <=> Pyruvate + Glyceraldehyde3-phosphate in the cytosol_0. 2-dehydro-3-deoxy-D-gluconate-6-phosphate (EC 4.1.2.-, 4.1.2.14), encoded by HMPREF0010_01743 and HMPREF0010_01743.
- 4-Hydroxy-2-oxoglutarate <=> Pyruvate + Glyoxalate in the cytosol_0. 4-Hydroxy-2-oxoglutarate glyoxylate-lyase (EC 4.1.3.16, 4.1.3.42), encoded by HMPREF0010_01743 and HMPREF0010_01743.
- H2O + ATP + Pyruvate => Phosphate + AMP + Phosphoenolpyruvate + H+ in the cytosol_0. ATP:pyruvate,water phosphotransferase (EC 2.7.9.2), encoded by HMPREF0010_00177.
- 2-Phospho-D-glycerate <=> H2O + Phosphoenolpyruvate in the cytosol_0. 2-Phospho-D-glycerate hydro-lyase (EC 4.2.1.11), encoded by HMPREF0010_00435.
- H2O + Phosphoenolpyruvate + D-Arabinose5-phosphate => Phosphate + H+ + 3-Deoxy-D-manno-octulosonate8-phosphate in the cytosol_0. 2-Dehydro-3-deoxy-D-octonate-8-phosphate (EC 2.5.1.55, 4.1.2.16), encoded by HMPREF0010_00434.
- H2O + 3-Deoxy-D-manno-octulosonate8-phosphate => Phosphate + H+ + KDO in the cytosol_0. 3-Deoxy-D-manno-octulosonate-8-phosphate 8-phosphohydrolase (EC 3.1.3.45), encoded by HMPREF0010_03552.
- CTP + KDO => PPi + CMP-KDO in the cytosol_0. CTP:3-deoxy-D-manno-octulosonate cytidylyltransferase (EC 2.7.7.38), encoded by HMPREF0010_00801.
- CMP-KDO + Lipid A disaccharide => CMP + H+ + KDO-lipid IV(A) in the cytosol_0. 3-deoxy-D-manno-octulosonic acid transferase, encoded by HMPREF0010_03521.
- CMP-KDO + KDO-lipid IV(A) => CMP + kdo2-lipid iva in the cytosol_0. 3-deoxy-D-manno-octulosonic acid transferase (EC 2.4.99.13), encoded by HMPREF0010_03521.
- kdo2-lipid iva + Dodecanoyl-ACP => Lauroyl-KDO2-lipid IV(A) + ACP in the cytosol_0. Endotoxin Synthesis (lauroyl transferase) (EC 2.3.1.-, 2.3.1.241), encoded by HMPREF0010_01168 or HMPREF0010_01807 or HMPREF0010_01807.
- Isobutyryl-CoA + ACP <=> CoA + isobutyryl-ACP in the cytosol_0. 2-methylpropionyl-CoA:[acyl-carrier-protein] transferase (EC 2.3.1.0), encoded by HMPREF0010_00949 or HMPREF0010_01319.
- H+ + Malonyl-acyl-carrierprotein- + isobutyryl-ACP => CO2 + ACP + 4-methyl-3-oxo-pentanoyl-ACP in the cytosol_0. 2-methylpropionyl-ACP:malonyl-[acyl-carrier-protein] C-acyltransferase (decarboxylating) (EC 2.3.1.0), encoded by HMPREF0010_03645 and Unknown91.
- CoA + hexadecanoyl-acp <=> Palmitoyl-CoA + ACP in the cytosol_0. hexadecanoyl-ACP:[acyl-carrier-protein] transferase, encoded by HMPREF0010_00949 or HMPREF0010_01319.
- Palmitoyl-CoA + 1-hexadecanoyl-sn-glycerol 3-phosphate => CoA + 1,2-dihexadecanoyl-sn-glycerol 3-phosphate in the cytosol_0. palmitoyl-1-acylglycerol-3-phosphate O-acyltransferase (EC 2.3.1.51), encoded by HMPREF0010_03707.
- ATP + 1,2-Diacyl-sn-glycerol dihexadecanoyl <=> ADP + 1,2-dihexadecanoyl-sn-glycerol 3-phosphate in the cytosol_0. diacylglycerol kinase (n-C16:0) (EC 2.7.1.107), encoded by HMPREF0010_03762.
- CTP + 1,2-dihexadecanoyl-sn-glycerol 3-phosphate <=> PPi + CDP-1,2-dihexadecanoylglycerol in the cytosol_0. CDP-diacylglycerol synthetase (n-C16:0) (EC 2.7.7.41), encoded by HMPREF0010_00350.
- L-Serine + CDP-1,2-dihexadecanoylglycerol => CMP + H+ + phosphatidylserine dihexadecanoyl in the cytosol_0. Phosphatidylserine syntase (n-C16:0) (EC 2.7.8.8), encoded by HMPREF0010_02688.
- 2 H+ + phosphatidylserine dihexadecanoyl <=> CO2 + phosphatidylethanolamine dihexadecanoyl in the cytosol_0. Phosphatidylserine decarboxylase (n-C16:0) (EC 4.1.1.65), encoded by HMPREF0010_03455.
- Glycerol-3-phosphate + CDP-1,2-dihexadecanoylglycerol <=> CMP + Phosphatidylglycerophosphate dihexadecanoyl in the cytosol_0. Phosphatidylglycerol synthase (n-C16:0) (EC 2.7.8.5), encoded by HMPREF0010_01923.
- H2O + Phosphatidylglycerophosphate dihexadecanoyl => Phosphate + H+ + Phosphatidylglycerol dihexadecanoyl in the cytosol_0. phosphatidylglycerol phosphate phosphatase (n-C16:0) (EC 3.1.3.27), encoded by HMPREF0010_03441.
- 2 Phosphatidylglycerol dihexadecanoyl <=> Glycerol + Palmitoylcardiolipin (B. subtilis) in the cytosol_0. palmitoyl-cardiolipin synthase, encoded by HMPREF0010_00607 or HMPREF0010_03706.
- 2 Diisopentadecanoylphosphatidylglycerol <=> Glycerol + Isopentadecanoylcardiolipin (B. subtilis) in the cytosol_0. isopentadecanoyl-cardiolipin synthase, encoded by HMPREF0010_00607 or HMPREF0010_03706.
- 2 Diisoheptadecanoylphosphatidylglycerol <=> Glycerol + Isoheptadecanoylcardiolipin (B. subtilis) in the cytosol_0. isoheptadecanoyl-cardiolipin synthase, encoded by HMPREF0010_00607 or HMPREF0010_03706.
- 2 Dianteisoheptadecanoylphosphatidylglycerol <=> Glycerol + Anteisoheptadecanoylcardiolipin (B. subtilis) in the cytosol_0. anteisoheptadecanoyl-cardiolipin synthase, encoded by HMPREF0010_00607 or HMPREF0010_03706.
- 2 Dianteisopentadecanoylphosphatidylglycerol <=> Glycerol + Anteisopentadecanoylcardiolipin (B. subtilis) in the cytosol_0. anteisopentadecanoyl-cardiolipin synthase, encoded by HMPREF0010_00607 or HMPREF0010_03706.
- NAD + Glycerol <=> NADH + H+ + D-Glyceraldehyde in the cytosol_0. Glycerol:NAD+ oxidoreductase (EC 1.1.1.-, 1.1.1.1, 1.1.1.21), encoded by HMPREF0010_00242 or HMPREF0010_00296 or HMPREF0010_02896 or HMPREF0010_03399 or HMPREF0010_00543 or HMPREF0010_00602.
- D-fructose-1-phosphate <=> Glycerone-phosphate + D-Glyceraldehyde in the cytosol_0. D-Fructose 1-phosphate D-glyceraldehyde-3-phosphate-lyase (EC 4.1.2.13), encoded by HMPREF0010_00813.
- Glycerone-phosphate + Iminoaspartate => 2 H2O + Phosphate + H+ + Quinolinate in the cytosol_0. quinolinate synthase (EC 2.5.1.72), encoded by HMPREF0010_01216.
- 2 H+ + PRPP + Quinolinate => CO2 + PPi + Nicotinate ribonucleotide in the cytosol_0. Nicotinate-nucleotide:pyrophosphate phosphoribosyltransferase (EC 2.4.2.19), encoded by HMPREF0010_03295.
- ATP + Nicotinate ribonucleotide <=> PPi + Deamido-NAD in the cytosol_0. ATP:nicotinamide-nucleotide adenylyltransferase (EC 2.7.7.1, 2.7.7.18), no gene assigned.
- ATP + NH3 + Deamido-NAD => NAD + PPi + AMP in the cytosol_0. Deamino-NAD+:ammonia ligase (AMP-forming) (EC 6.3.1.5, 6.3.5.1), encoded by HMPREF0010_01353.
- H2O + ATP + L-Glutamine + Deamido-NAD => NAD + PPi + AMP + L-Glutamate in the cytosol_0. Deamido-NAD+:L-glutamine amido-ligase (AMP-forming) (EC 6.3.5.1), encoded by HMPREF0010_01353.
- L-Glutamate + H+ + L-3-Cyanoalanine => H2O + CO2 + gamma-Glutamyl-3-aminopropiononitrile in the cytosol_0. (5-Glutamyl)-peptide:amino-acid 5-glutamyltransferase (EC 2.3.2.2), encoded by HMPREF0010_01404.
- H2O + NADP + L-Glutamate <=> NADPH + NH3 + 2-Oxoglutarate + H+ in the cytosol_0. L-Glutamate:NADP+ oxidoreductase (deaminating) (EC 1.4.1.3, 1.4.1.4), encoded by HMPREF0010_01564 or HMPREF0010_02573.
- 2-Oxoglutarate + L-Isoleucine <=> L-Glutamate + 3MOP in the cytosol_0. L-Isoleucine:2-oxoglutarate aminotransferase (EC 2.6.1.42), encoded by HMPREF0010_02717.
- ATP + L-Glutamate + L-Cysteine => ADP + Phosphate + H+ + gamma-Glutamylcysteine in the cytosol_0. L-Glutamate:L-cysteine gamma-ligase (ADP-forming) (EC 6.3.2.2), encoded by HMPREF0010_03466.
- ATP + Glycine + gamma-Glutamylcysteine => ADP + Phosphate + GSH + H+ in the cytosol_0. gamma-L-Glutamyl-L-cysteine:glycine ligase (ADP-forming) (EC 6.3.2.3), encoded by HMPREF0010_03495.
- (R)-S-Lactoylglutathione <=> GSH + 2-Oxopropanal in the cytosol_0. S Lactoylglutathione methylglyoxal lyase isomerizing (EC 4.4.1.5), encoded by HMPREF0010_02276.
- H2O2 + 2 GSH => 2 H2O + Oxidized glutathione in the cytosol_0. Glutathione:hydrogen-peroxide oxidoreductase (EC 1.11.1.9), encoded by HMPREF0010_03181 or HMPREF0010_00909.
- H2O + GSH <=> L-Glutamate + Cys-Gly in the cytosol_0. glutathione hydralase (periplasmic) (EC 2.3.2.2, 3.4.19.13), encoded by HMPREF0010_01404.
- ATP + L-Glutamate + H+ <=> ADP + L-Glutamyl 5-phosphate in the cytosol_0. ATP:L-glutamate 5-phosphotransferase (EC 2.7.2.11), encoded by HMPREF0010_02206.
- NADPH + L-Glutamyl 5-phosphate => NADP + Phosphate + L-Glutamate5-semialdehyde in the cytosol_0. L-Glutamate-5-semialdehyde:NADP+ 5-oxidoreductase (phosphorylationg) (EC 1.2.1.41), encoded by HMPREF0010_01739.
- H2O + NAD + L-Glutamate5-semialdehyde => NADH + L-Glutamate + 2 H+ in the cytosol_0. L-Glutamate 5-semialdehyde:NAD+ oxidoreductase (EC 1.2.1.88, 1.5.1.12), encoded by HMPREF0010_00831.
- 2-Oxoglutarate + phosphoserine <=> L-Glutamate + 3-Phosphonooxypyruvate in the cytosol_0. 3-Phosphoserine:2-oxoglutarate aminotransferase (EC 2.6.1.52), encoded by HMPREF0010_02119.
- H2O + gly-glu-L <=> L-Glutamate + Glycine in the cytosol_0. aminopeptidase, encoded by HMPREF0010_00057 or HMPREF0010_02326 or HMPREF0010_00248 or HMPREF0010_02353 or HMPREF0010_00388 or HMPREF0010_01998.
- L-Glutamate + Formamide => H2O + N-Formimino-L-glutamate in the cytosol_0. N-Formimino-L-glutamate formiminohydrolase (EC 3.5.3.8), encoded by HMPREF0010_03435. Closed in the default model.
- 2-Oxoglutarate + GABA <=> L-Glutamate + 4-Oxobutanoate in the cytosol_0. 4-Aminobutanoate:2-oxoglutarate aminotransferase (EC 2.6.1.19), encoded by HMPREF0010_02436.
- L-Glutamate + L-3-Cyanoalanine <=> H2O + gamma-Glutamyl-beta-cyanoalanine in the cytosol_0. (5-Glutamyl)-peptide:amino-acid 5-glutamyltransferase (EC 2.3.2.2), encoded by HMPREF0010_01404.
- Acetyl-CoA + L-Glutamate => CoA + H+ + N-Acetyl-L-glutamate in the cytosol_0. Acetyl-CoA:L-glutamate N-acetyltransferase (EC 2.3.1.1), encoded by HMPREF0010_03357 or HMPREF0010_01215 or HMPREF0010_00959.
- L-Glutamate + N-Acetylornithine <=> Ornithine + N-Acetyl-L-glutamate in the cytosol_0. N2-Acetyl-L-ornithine:L-glutamate N-acetyltransferase (EC 2.3.1.35), encoded by HMPREF0010_01215.
- Ornithine + Carbamoylphosphate => Phosphate + 2 H+ + Citrulline in the cytosol_0. Carbamoyl-phosphate:L-ornithine carbamoyltransferase (EC 2.1.3.3), encoded by HMPREF0010_00342.
- ATP + L-Aspartate + Citrulline <=> PPi + AMP + L-Argininosuccinate in the cytosol_0. L-Citrulline:L-aspartate ligase (AMP-forming) (EC 6.3.4.5), encoded by HMPREF0010_02972.
- L-Argininosuccinate <=> L-Arginine + Fumarate in the cytosol_0. N-(L-Argininosuccinate) arginie-lyase (EC 4.3.2.1), encoded by HMPREF0010_01969.
- 40 ATP + 0.25 L-Glutamate + 0.582 Glycine + 0.488 L-Alanine + 0.326 L-Lysine + 0.229 L-Aspartate + 0.281 L-Arginine + 0.25 L-Glutamine + 0.205 L-Serine + 0.146 L-Methionine + 0.054 L-Tryptophan + 0.176 L-Phenylalanine + 0.131 L-Tyrosine + 0.087 L-Cysteine + 0.428 L-Leucine + 0.09 L-Histidine + 0.21 L-Proline + 0.229 L-Asparagine + 0.402 L-Valine + 0.241 L-Threonine + 0.276 L-Isoleucine => Protein + 40 ADP + 40 Phosphate in the cytosol_0. protein biosynthesis, no gene assigned.
- SAICAR <=> Fumarate + AICAR in the cytosol_0. 1-(5'-Phosphoribosyl)-5-amino-4-(N-succinocarboxamide)-imidazole (EC 4.3.2.2), encoded by HMPREF0010_02263.
- Adenylosuccinate <=> AMP + Fumarate in the cytosol_0. N6-(1,2-Dicarboxyethyl)AMP AMP-lyase (EC 4.3.2.2), encoded by HMPREF0010_02263.
- L-Malate <=> H2O + Fumarate in the cytosol_0. (S)-Malate hydro-lyase (EC 4.2.1.2), encoded by HMPREF0010_00334 or HMPREF0010_01747.
- L-Aspartate <=> NH3 + Fumarate in the cytosol_0. L-Aspartate ammonia-lyase (EC 3.5.1.38, 4.3.1.1), encoded by HMPREF0010_00651.
- Succinate + Ubiquinone-8 <=> Fumarate + Ubiquinol-8 in the cytosol_0. succinate dehydrogenase (irreversible) (EC 1.3.5.1, 1.3.99.1), encoded by (HMPREF0010_02910 and HMPREF0010_02909) or (Unknown111 and HMPREF0010_02908 and Unknown112 and HMPREF0010_02907 and Unknown113 and Unknown114) or HMPREF0010_02909.
- Fumarate + FADH2 => FAD + Succinate in the cytosol_0. Succinate:(acceptor) oxidoreductase (EC 1.3.99.1), encoded by HMPREF0010_02907 or (HMPREF0010_02910 and Unknown128 and HMPREF0010_02909) or HMPREF0010_02908.
- Methylisocitrate <=> Pyruvate + Succinate in the cytosol_0. (2S,3R)-3-Hydroxybutane-1,2,3-tricarboxylate pyruvate-lyase (EC 4.1.3.30), encoded by HMPREF0010_03264.
- 2 Cytochrome c3+ + L-Lactate <=> Pyruvate + 2 H+ + 2 Cytochrome c2+ in the cytosol_0. (S)-Lactate:ferricytochrome-c 2-oxidoreductase (EC 1.1.2.3), encoded by HMPREF0010_03268.
- Pyruvate + Ciliatine <=> L-Alanine + Phosphonoacetaldehyde in the cytosol_0. (2-Aminoethyl)phosphonate:pyruvate aminotransferase (EC 2.6.1.37), encoded by HMPREF0010_01036.
- ATP + L-Alanine + UDP-MurNAc => ADP + Phosphate + H+ + UDP-N-acetylmuramoyl-L-alanine in the cytosol_0. UDP-N-acetylmuramate:L-alanine ligase (ADP-forming) (EC 6.3.2.8), encoded by HMPREF0010_03497.
- L-Alanine <=> D-Alanine in the cytosol_0. L-Alanine racemase (EC 5.1.1.1), encoded by HMPREF0010_033416 or HMPREF0010_00166.
- ATP + 2 D-Alanine => ADP + Phosphate + H+ + Ala-Ala in the cytosol_0. D-AlanineD-Alanine ligase (ADP-forming) (EC 6.3.2.4), encoded by HMPREF0010_03498.
- H2O + L-alanylglycine <=> Glycine + L-Alanine in the cytosol_0. aminopeptidase (EC 3.4.13.18), encoded by HMPREF0010_00057 or HMPREF0010_02326 or HMPREF0010_00248 or HMPREF0010_02353 or HMPREF0010_00388 or HMPREF0010_01998.
- H2O + gly-asp-L <=> Glycine + L-Aspartate in the cytosol_0. aminopeptidase (EC 3.4.13.18), encoded by HMPREF0010_00057 or HMPREF0010_02326 or HMPREF0010_00248 or HMPREF0010_02353 or HMPREF0010_00388 or HMPREF0010_01998.
- H2O + Gly-Cys <=> Glycine + L-Cysteine in the cytosol_0. Gly-Cys aminopeptidase (EC 3.4.11.2), encoded by HMPREF0010_00057 or HMPREF0010_02326 or HMPREF0010_00248 or HMPREF0010_02353 or HMPREF0010_00388 or HMPREF0010_01998.
- Glycine + H+ + Lipoylprotein => CO2 + S-Aminomethyldihydrolipoylprotein in the cytosol_0. glycine:lipoylprotein oxidoreductase (decarboxylating and (EC 1.4.4.2), encoded by HMPREF0010_02039 or HMPREF0010_02921.
- S-Aminomethyldihydrolipoylprotein => NH3 + 5-10-Methylenetetrahydrofolate + Dihydrolipolprotein in the cytosol_0. S-aminomethyldihydrolipoylprotein:(6S)-tetrahydrofolate (EC 2.1.2.10), encoded by HMPREF0010_00827 and Unknown90.
- NADP + 5-Methyltetrahydrofolate <=> NADPH + H+ + 5-10-Methylenetetrahydrofolate in the cytosol_0. 5-methyltetrahydrofolate:NADP+ oxidoreductase (EC 1.5.1.20), encoded by HMPREF0010_00554.